Kim2021 - Development of a Genome-Scale Metabolic Model and Phenome Analysis of the Probiotic Escherichia coli Strain Nissle 1917 (BioModels BIOMD0000001062): Taurine and hypotaurine metabolism
Organism: Escherichia coli
3 reactions and 5 genes.
The model assigns no subsystems; reactions are grouped by the KEGG pathway of their KEGG reaction, so a group may be only a fragment of its pathway.

- Acetyl-CoA + Phosphate <=> Acetyl phosphate + CoA in the cytosol. Phosphotransacetylase (EC 2.3.1.8), encoded by pta [ECOLIN_RS13335] or eutD [ECOLIN_RS14030]. Rhea 19521, 19523; KEGG R00230; MetaNetX MNXR103319.
- Acetate + ATP <=> Acetyl phosphate + ADP in the cytosol. Acetate kinase (EC 2.7.2.15, 2.7.2.1), encoded by ackA [ECOLIN_RS13330] or tdcD [ECOLIN_RS17930]. Rhea 11354, 11355; KEGG R00315; MetaNetX MNXR95269.
- Taurine + 2-Oxoglutarate + O2 => Aminoacetaldehyde + CO2 + H+ + Sulfite + Succinate in the cytosol. Taurine dioxygenase (EC 1.14.11.17), encoded by tauD [ECOLIN_RS02270]. Rhea 15909, 15910; KEGG R05320; MetaNetX MNXR104730.

Genes: pta, eutD, ackA, tdcD, tauD